Pathway: glycine biosynthesis
Organism: Shewanella sp. (strain MR-4)

Class: Amino-acid biosynthesis

Sub-pathway: glycine from L-serine
Step 1 of 1: Serine hydroxymethyltransferase, gene glyA (Shewmr4_1094), UniProt Q0HL93, EC 2.1.2.1
  (6R)-5,10-methylene-5,6,7,8-tetrahydrofolate + glycine + H2O = (6S)-5,6,7,8-tetrahydrofolate + L-serine [RHEA:15481]
  Cofactors: pyridoxal 5'-phosphate
  Location: Cytoplasm
  Evidence for the pathway: by sequence model
